# The 4 TMS DUF456 Domain (DUF456) Family (TC 9.B.234)

Transporter Classification Database family. Class 9: Incompletely Characterized Transport Systems; subclass 9.B: Putative transport proteins.

The 4 TMS DUF456 Domain (DUF456) Family

This family of 4 TMS proteins of about 150 - 200 aas is of unknown function.